MNXR200517: CC-adding tRNA nucleotidyltransferase

Reaction: 2 CTP + tRNA precursor = diphosphate + a tRNA containing a 3' CC end
Not balanced or not checked.
EC numbers: 2.7.7

The same reaction in each source database:
- MetaCyc RXN-24062 (CC-adding tRNA nucleotidyltransferase): a tRNA precursor + 2 CTP => a tRNA containing a 3' CC end + diphosphate
